Dctn1: innate immunity interactions
Curated in InnateDB. Organism: Mus musculus.

- Eed physically associates with Dctn1 (physical association). coimmunoprecipitation, stem cell, embryo, PMID 24457600